EC 3.2.2.4: AMP nucleosidase (BRENDA)
Reaction: AMP + H2O = D-ribose 5-phosphate + adenine
Class: Hydrolases > Glycosylases > Hydrolysing N-glycosyl compounds
Synonyms: More, adenylate nucleosidase, adenosine monophosphate nucleosidase, AMP ribosidase, AMN
BRENDA pathways: purine metabolism
KEGG pathways: Purine metabolism
MetaCyc pathways: adenosine nucleotides degradation III

Protein:
- Azotobacter vinelandii, Escherichia coli, Azotobacter beijerinckii [Giranda 1989, Giranda 1988, Leung 1984, Giranda 1986, Parkin 1987, Mentch 1987, DeWolf 1986, Skoog 1986, Parkin 1984, Marriott 1981, Yoshino 1980, Parkin 1991, Leung 1989, Leung 1981, Leung 1980, De Wolf Jr. 1980, Schramm 1980, Murakami 1980, Yoshino 1979a, Yoshino 1979b, Schramm 1971, DeWolf Jr. 1979a, DeWolf Jr. 1979b, Schramm 1978a, Hurwitz 1957]
- further papers [Yoshino 1976, Yoshino 1970, Ogasawara 1970, Schramm 1978b, Schramm 1976, Schramm 1974, Yoshino 1973, Schramm 1972, Yoshino 1967, Ehrlich 1994, Zhang 2004, Morrison 2008]
- gene amn; Escherichia coli, Escherichia coli W3110 / ATCC 27325 [Bujara 2010]

Reaction and mechanism:
- AMP + H2O = D-ribose 5-phosphate + adenine (SN1-type catalytic mechanism with formation of an oxocarbenium-like intermediate followed by nucleophilic attack at the anomeric carbon, overview, substrate binding site structure); Escherichia coli [Zhang 2004]

Natural substrates and products:
- AMP + H2O -> ?; Escherichia coli, Azotobacter vinelandii [Giranda 1989, Leung 1984, Giranda 1986, Mentch 1987, DeWolf 1986, Skoog 1986, Parkin 1984, Marriott 1981, Yoshino 1980, Parkin 1991, Leung 1989, Leung 1981, Leung 1980, De Wolf Jr. 1980, Schramm 1980, Schramm 1971, DeWolf Jr. 1979a, DeWolf Jr. 1979b, Schramm 1978a, Hurwitz 1957, Yoshino 1976, Yoshino 1970, Ogasawara 1970, Schramm 1976, Schramm 1974]
- AMP + H2O -> ?; further papers [Yoshino 1973, Schramm 1972, Yoshino 1967, Ehrlich 1994]
- AMP + H2O -> D-ribose 5-phosphate + adenine (the enzyme is restricted to prokaryotes and is involved in purine nucleoside salvage and intracellular AMP level regulation, enzyme regulation involving the N-terminal regulatory domain of the subunits); Escherichia coli [Zhang 2004]
- NMN + H2O -> ?; Azotobacter vinelandii [Skoog 1986, DeWolf Jr. 1979a]

Substrates and products:
- AMP nucleosidase activity leads to glucose-independent dihydroxyacetone phosphate production from adenosine phosphates in an insulated in vitro multi-step enzymatic system to carry out complex and thermodynamically unfavorable chemical conversions and biotransformations, e.g. dihydroxyacetone phosphate formation, and the gene has thus to be inhibited, overview; Escherichia coli, Escherichia coli W3110 / ATCC 27325 [Bujara 2010]
- 2-aminoAMP + H2O -> 2-aminoadenine + D-ribose 5-phosphate; Azotobacter vinelandii [Parkin 1984, DeWolf Jr. 1979a]
- 3'-deoxy-5'-AMP -> ?; Azotobacter vinelandii [Parkin 1984, DeWolf Jr. 1979a]
- 8-azaAMP -> 8-azaadenine + D-ribose 5-phosphate; Azotobacter vinelandii [Parkin 1984, DeWolf Jr. 1979a]
- AMP + H2O -> adenine + D-ribose 5-phosphate; Escherichia coli [Zhang 2004]
- AMP + H2O -> adenine + ribose 5-phosphate; Escherichia coli, Azotobacter vinelandii [Giranda 1989, Leung 1984, Giranda 1986, Mentch 1987, DeWolf 1986, Skoog 1986, Parkin 1984, Marriott 1981, Yoshino 1980, Parkin 1991, Leung 1989, Leung 1981, Leung 1980, De Wolf Jr. 1980, Schramm 1980, Schramm 1971, DeWolf Jr. 1979a, DeWolf Jr. 1979b, Schramm 1978a, Yoshino 1976, Yoshino 1970, Ogasawara 1970, Schramm 1976, Schramm 1974, Yoshino 1973]
- AMP + H2O -> adenine + ribose 5-phosphate; further papers [Schramm 1972, Yoshino 1967, Ehrlich 1994]
- AMP + H2O -> D-ribose 5-phosphate + adenine; Escherichia coli [Zhang 2004]
- AMP + H2O => adenine + ribose 5-phosphate; Azotobacter vinelandii [Hurwitz 1957]

Metals and ions:
- Ba2+; Azotobacter vinelandii [Murakami 1980, Hurwitz 1957]
- Be2+; Azotobacter vinelandii [Murakami 1980, Hurwitz 1957]
- Ca2+; Azotobacter vinelandii [Murakami 1980, Hurwitz 1957]
- K+; Azotobacter vinelandii [Yoshino 1980, Murakami 1980, Yoshino 1979a]
- Li+; Azotobacter vinelandii [Yoshino 1980, Murakami 1980, Yoshino 1979a]
- Mg2+; Azotobacter vinelandii [Murakami 1980, Hurwitz 1957]
- Mn2+; Azotobacter vinelandii [Hurwitz 1957]
- Na+; Azotobacter vinelandii [Yoshino 1980, Murakami 1980, Yoshino 1979a]
- Rb+; Azotobacter vinelandii [Yoshino 1980, Murakami 1980, Yoshino 1979a]

Activators (+):
- ATP; Escherichia coli, Azotobacter vinelandii [Giranda 1986, Yoshino 1980, Schramm 1980, Schramm 1971, Ogasawara 1970, Yoshino 1973, Zhang 2004]
- ATP4-; Azotobacter vinelandii [Schramm 1974]
- BaATP2-; Azotobacter vinelandii [Murakami 1980]
- BeATP2-; Azotobacter vinelandii [Murakami 1980]
- CaATP2-; Azotobacter vinelandii [Murakami 1980]
- Mg-adenosine tetraphosphate; Azotobacter vinelandii [Schramm 1976]
- Mg-diphosphate; Azotobacter vinelandii [Schramm 1976, Schramm 1974]
- Mg-tripolyphosphate; Azotobacter vinelandii [Schramm 1976]
- MgATP2-; Escherichia coli, Azotobacter vinelandii [Giranda 1989, Giranda 1986, Parkin 1987, Mentch 1987, DeWolf 1986, Skoog 1986, Parkin 1984, Marriott 1981, Parkin 1991, Leung 1989, Leung 1980, De Wolf Jr. 1980, Yoshino 1979a, Yoshino 1979b, Schramm 1971, DeWolf Jr. 1979a, DeWolf Jr. 1979b, Schramm 1978a, Hurwitz 1957, Yoshino 1970, Schramm 1978b, Schramm 1976, Schramm 1974, Schramm 1972, Ehrlich 1994]
- MgATP2- (mutant AMP nucleosidase); Azotobacter vinelandii [Leung 1981]
- MnATP2-; Azotobacter vinelandii [De Wolf Jr. 1980, Schramm 1980]
- NH4+; Azotobacter vinelandii [Yoshino 1979a]
- polyamines; Azotobacter vinelandii [Yoshino 1980, Murakami 1980, Yoshino 1979b]
- transition metal-ATP complexes (activation, only at lower concentrations); Azotobacter vinelandii [Murakami 1980]

Inhibitors (-):
- 2'-AMP; Azotobacter vinelandii [DeWolf Jr. 1979a]
- 3'-AMP; Azotobacter vinelandii [DeWolf Jr. 1979a]
- 4-aminopyrazolo(3,4-d)pyrimidine-1-ribonucleotide; Azotobacter vinelandii [DeWolf Jr. 1979a]
- 8-[[[(2,2,5,5-tetramethyl-1-oxy-3-pyrrolidinyl)carbamoyl]methyl]thio]AMP; Azotobacter vinelandii [DeWolf Jr. 1979a, DeWolf Jr. 1979b]
- 8-azido-AMP; Azotobacter vinelandii [DeWolf Jr. 1979a]
- 8-bromo-AMP; Azotobacter vinelandii [Parkin 1991, DeWolf Jr. 1979a]
- adenosine; Azotobacter vinelandii [DeWolf Jr. 1979a]
- arsenate; Azotobacter vinelandii [Hurwitz 1957]
- citrate; Azotobacter vinelandii [Yoshino 1970, Yoshino 1967]
- CMP; Azotobacter vinelandii [DeWolf Jr. 1979a]
- CO32-; Azotobacter vinelandii [Yoshino 1967]
- diphosphate; Azotobacter vinelandii [Yoshino 1967]
- flavin mononucleotide; Azotobacter vinelandii [Yoshino 1976]
- flavodoxin; Azotobacter vinelandii [Murakami 1980, Yoshino 1976]
- formycin 5'-phosphate (conformational changes upon inhibitor binding, overview); Escherichia coli [Zhang 2004]
- Formycin monophosphate; Azotobacter vinelandii, Escherichia coli [Giranda 1989, Giranda 1988, Giranda 1986, DeWolf 1986, Leung 1980, Schramm 1980, DeWolf Jr. 1979a, Ehrlich 1994]
- Formycin monophosphate (mutant AMP nucleosidase); Azotobacter vinelandii [Leung 1981]
- GMP; Azotobacter vinelandii [DeWolf Jr. 1979a, Yoshino 1970, Ogasawara 1970, Yoshino 1973]
- HPO42-; Azotobacter vinelandii [Skoog 1986]
- IMP; Azotobacter vinelandii [DeWolf Jr. 1979a, Yoshino 1970, Ogasawara 1970, Yoshino 1973]
- Inosine; Azotobacter vinelandii [DeWolf Jr. 1979a]
- Mn2+; Azotobacter vinelandii [Schramm 1980]
- N6-methyladenosine; Azotobacter vinelandii [De Wolf Jr. 1980]
- NH3; Azotobacter vinelandii [Yoshino 1970, Yoshino 1973]
- NH4+; Azotobacter vinelandii [Schramm 1978b, Yoshino 1967]
- NO2-; Azotobacter vinelandii [Yoshino 1967]
- NO3-; Azotobacter vinelandii [Yoshino 1967]
- p-chloromercuribenzoate; Azotobacter vinelandii [Yoshino 1970]
- phosphate; Azotobacter vinelandii, Escherichia coli [Giranda 1989, Yoshino 1980, Leung 1989, Leung 1980, Schramm 1980, Murakami 1980, Schramm 1971, DeWolf Jr. 1979a, Hurwitz 1957, Yoshino 1970, Schramm 1978b, Schramm 1976, Schramm 1974, Yoshino 1973, Yoshino 1967]
- phosphate (conformational changes upon inhibitor binding, additional phosphate binding site, overview); Escherichia coli [Zhang 2004]
- phosphate (dissociation to inactive dimers); Azotobacter vinelandii [Skoog 1986]
- phosphate (mutant AMP nucleosidase); Azotobacter vinelandii [Leung 1981]
- ribose 5-phosphate (protection of inactivation by adenine); Azotobacter vinelandii [DeWolf 1986]
- SO32-; Azotobacter vinelandii [Yoshino 1967]
- succinate; Azotobacter vinelandii [Yoshino 1967]
- sulfate; Escherichia coli [Leung 1984]
- transition metal-ATP complexes (only at higher concentrations); Azotobacter vinelandii [Murakami 1980]
- tubercidin 5'-phosphate; Azotobacter vinelandii [DeWolf Jr. 1979a, Schramm 1976]
- UMP; Azotobacter vinelandii [DeWolf Jr. 1979a]

KM:
- 0.08 mM for AMP; Azotobacter vinelandii [Schramm 1971]
- 0.1 mM for AMP; Azotobacter vinelandii [DeWolf Jr. 1979b, Schramm 1978a]
- 0.1 mM for Mg2+; Azotobacter vinelandii [Yoshino 1970]
- 0.12 mM for AMP; Azotobacter vinelandii, Escherichia coli [DeWolf Jr. 1979a, Schramm 1978a]
- 0.132 mM for AMP; Azotobacter vinelandii [Schramm 1976]
- 0.16 mM for AMP (mutant AMP nucleosidase); Azotobacter vinelandii [Leung 1981]
- 0.5 mM for AMP; Azotobacter vinelandii [Yoshino 1970]
- 110 mM for AMP (saturating concentration of MgATP2-); Azotobacter vinelandii [Schramm 1980]
- 15 mM for AMP; Escherichia coli, Azotobacter vinelandii [Parkin 1984, Leung 1980]

kcat:
- 0.6 s-1 for AMP (mutant enzyme); Azotobacter vinelandii [Leung 1981]
- 2 s-1 for NMN; Azotobacter vinelandii [Skoog 1986]
- 60 s-1 for AMP; Azotobacter vinelandii [Skoog 1986, DeWolf Jr. 1979a]
- 62 s-1 for AMP; Azotobacter vinelandii [Leung 1981]

Specific activity:
- 0.016 µmol/min/mg (wild type); Escherichia coli [Leung 1984]
- 0.025 µmol/min/mg; Azotobacter vinelandii [Leung 1989]
- 0.04 µmol/min/mg; Azotobacter beijerinckii [Marriott 1981]
- 0.3 µmol/min/mg (mutant enzyme); Azotobacter vinelandii [Leung 1981]
- 0.32 µmol/min/mg (mutant); Escherichia coli [Leung 1984]
- 0.6 µmol/min/mg (mutant enzyme); Azotobacter vinelandii [Parkin 1991]
- 120 µmol/min/mg (AMP); Azotobacter vinelandii [Skoog 1986]
- 17 µmol/min/mg; Escherichia coli [Leung 1980, Schramm 1978a]
- 2 µmol/min/mg; Azotobacter vinelandii [Schramm 1971]
- 24 µmol/min/mg; Escherichia coli [Parkin 1984]
- 30 µmol/min/mg; Escherichia coli [Leung 1984]
- 34 µmol/min/mg; Azotobacter vinelandii [Parkin 1984, De Wolf Jr. 1980, Schramm 1978a, Schramm 1976, Schramm 1972]
- 47 µmol/min/mg; Escherichia coli [Giranda 1986]
- 8 µmol/min/mg; Escherichia coli [Leung 1989]
- 8 µmol/min/mg (Escherichia coli-strain: DH5alpha); Azotobacter vinelandii [Leung 1989]
- 8000 µmol/min/mg (NMN); Azotobacter vinelandii [Skoog 1986]

Variants:
- AMP nucleosidase activity leads to glucose-independent dihydroxyacetone phosphate production from adenosine phosphates in an insulated in vitro multi-step enzymatic system to carry out complex and thermodynamically unfavorable chemical conversions and biotransformations, e.g. dihydroxyacetone phosphate formation, and the gene has thus to be inhibited, overview; Escherichia coli [Bujara 2010]
- hanging drop vapor diffusion method, complexed with formycin 5'-monophosphate or inorganic phosphate; Escherichia coli [Zhang 2004]
- in enzyme knockout mutant exhibits elevated intracellular ATP levels by more than 30% across its viable temperature range. Mutant cells stored at 0°C for 7 days display approximately fivefold higher cell viability than wild-type; Escherichia coli [Morrison 2008]
- treatment with nitrosoguanidine leads to mutants defective in degrading AMP; Azotobacter vinelandii [Leung 1981]

Subunits:
- hexamer; Azotobacter vinelandii, Escherichia coli [Skoog 1986, De Wolf Jr. 1980, Schramm 1980, DeWolf Jr. 1979b, Schramm 1978b, Schramm 1976, Schramm 1972, Zhang 2004]
- hexamer (6 * 54000, gel filtration); Azotobacter vinelandii [Giranda 1989, Leung 1981]
- hexamer (homohexamer, crystal structure, each subunit is composed of one catalytic and one regulatory domain, subunit binding site and structure analysis, intersubunit and interdomain interaction, overview); Escherichia coli [Zhang 2004]
- octamer (8 * 26000, gel filtration and sedimentation equilibrium analysis); Azotobacter vinelandii [Yoshino 1973]
- polymer; Azotobacter vinelandii [Schramm 1971, Ogasawara 1970]
- tetramer (4 * 280000, chromatographic results); Escherichia coli [Giranda 1989]
- tetramer (4 * 52000, gel electrophoresis); Escherichia coli [Giranda 1986]

Molecular weight:
- 104000 Da (sedimentation equilibrium analysis, polymer); Azotobacter vinelandii [Yoshino 1973]
- 110000 Da (gel filtration and SDS-PAGE, dimer); Azotobacter vinelandii [Schramm 1978b]
- 120000 Da (gel filtration and SDS-PAGE, dimer); Azotobacter vinelandii [Ogasawara 1970]
- 180000 Da (gel filtration, oligomer, inactive enzyme); Azotobacter vinelandii [Schramm 1971]
- 208000 Da (PAGE); Escherichia coli [Giranda 1986]
- 26000 Da (sedimentation equilibrium analysis, monomer); Azotobacter vinelandii [Yoshino 1973]
- 280000 Da (4 * 280000, chromatographic results); Escherichia coli [Giranda 1989]
- 280000 Da (gel filtration, oligomer, active enzyme); Escherichia coli [Leung 1980]
- 320000 Da; Azotobacter vinelandii [DeWolf Jr. 1979a, DeWolf Jr. 1979b, Schramm 1978b, Schramm 1976]
- 320000 Da (gel filtration); Azotobacter vinelandii [Leung 1981]
- 320000 Da (hexamer); Azotobacter vinelandii [De Wolf Jr. 1980, Schramm 1980]
- 325000 Da (Archibald approach to equilibrium method); Azotobacter vinelandii [Schramm 1972]
- 330000 Da (mutant AMP nucleosidase, gel filtration); Azotobacter vinelandii [Leung 1981]
- 360000 Da (gel filtration, polymer, active enzyme); Azotobacter vinelandii [Schramm 1971]
- 370000 Da (gel filtration and sedimentation velocity experiments); Azotobacter vinelandii [Schramm 1972]
- 52000 Da (4 * 52000, gel electrophoresis); Escherichia coli [Giranda 1986]
- 520000 Da (SDS-PAGE); Escherichia coli [Leung 1980]
- 53850 Da; Escherichia coli [Giranda 1989, Leung 1989]
- 53850 Da (calculation from sequence of DNA); Azotobacter vinelandii [Giranda 1989, Leung 1989]
- 54000 Da; Azotobacter vinelandii [De Wolf Jr. 1980, Schramm 1980]
- 54000 Da (6 * 54000, gel filtration); Azotobacter vinelandii [Giranda 1989, Leung 1981]
- 60000 Da (gel filtration and SDS-PAGE, monomer); Azotobacter vinelandii [Ogasawara 1970]

pH optimum:
- 7.8; Azotobacter vinelandii [Hurwitz 1957]
- 7.8-8; Azotobacter vinelandii [Yoshino 1970]

Storage:
- -10°C, 2 months; Azotobacter vinelandii [Hurwitz 1957]
- -10°C, K2SO4; Azotobacter vinelandii [Yoshino 1973]
- -10°C, Tris-K2SO4-buffer, 2 months; Azotobacter vinelandii [Schramm 1971]
- -70°C, dry ice mixture, 1 year; Azotobacter vinelandii [Schramm 1978a, Schramm 1972]
- -80°C, dry ice mixture; Escherichia coli [Leung 1980]
- -80°C, Tris-NaCl-AMP buffer, 6 months; Escherichia coli [Schramm 1978a]
- -90°C; Azotobacter vinelandii [Schramm 1978b]
- 4°C or room temperature, K2SO4; Azotobacter vinelandii [Yoshino 1967]

Crystal structure:
- hexamer; Azotobacter vinelandii [Giranda 1989]
- purified recombinant enzyme bound to formycin 5'-phosphate or phosphate, hanging drop vapour diffusion method, 0.002 ml of 15-20 mg/ml protein in 10 mM Tris-HCl, pH 7.6, 0.15 M NaCl, 2 mM MgCl2, and 1 mM DTT, is mixed with an equal amount of reservoir solution containing 1.8-2.0 M ammonium formate, 0.1 M HEPES, pH 6.8-7.2, 0.2 M NaCl, and 1 mm DTT, 1-2 weeks, X-ray diffraction structure determination and analysis at 2.6-3.0 A resolution; Escherichia coli [Zhang 2004]
- tetramer; Escherichia coli [Giranda 1989, Giranda 1986]

Cloning:
- overexpression of His6-tagged, selenomethionine-labeled enzyme with an inserted thrombin cleavage site in strain B834(DE3); Escherichia coli [Zhang 2004]

Purification:
- mutant AMP nucleosidase; Azotobacter vinelandii [Leung 1981]
- recombinant His6-tagged, selenomethionine-labeled enzyme from strain B834(DE3) by nickel affinity chromatography, the His-tag is cleaved off by thrombin; Escherichia coli [Zhang 2004]
- Vmax mutant AMP nucleosidase; Azotobacter vinelandii [Parkin 1991]

Application:
- synthesis (purine nucleotide synthesis in procaryotes); Azotobacter vinelandii [Yoshino 1979b]
- synthesis (stabilization of the adenylate energy charge); Azotobacter vinelandii [Murakami 1980, Yoshino 1979a, Yoshino 1979b, Yoshino 1976]

Names used:
- the enzyme belongs to the family of nucleoside phosphorylases; Escherichia coli [Zhang 2004]
- AMN; Escherichia coli [Zhang 2004]

References:
[Giranda 1989] Giranda, V.L.; Berman, H.M.; Schramm, V.L. Crystallographic quaternary structural analysis of AMP nucleosidases from Escherichia coli and Azotobacter vinelandii (1989), J. Biol. Chem., 264, 15674-15680.
[Giranda 1988] Giranda, V.L.; Berman, H.M.; Schramm, V.L. Crystal structure of formycin 5'-phosphate: An explanation for its tight binding to AMP nucleosidase (1988), Biochemistry, 27, 5813-5818.
[Leung 1984] Leung, H.B.; Schramm, V.L. The structural gene for AMP nucleosidase. Mapping, cloning, and overproduction of the enzyme (1984), J. Biol. Chem., 259, 6972-6978.
[Giranda 1986] Giranda, V.L.; Berman, H.M.; Schramm, V.L. Crystallization and preliminary X-ray study of AMP nucleosidase (1986), J. Biol. Chem., 261, 15307-15309.
[Parkin 1987] Parkin, D.W.; Schramm, V.L. Catalytic and allosteric mechanism of AMP nucleosidase from primary, beta-secondary, and multiple heavy atom kinetic isotope effects (1987), Biochemistry, 26, 913-920.
[Mentch 1987] Mentch, F.; Parkin, D.W.; Schramm, V.L. Transition state structures for N-glycoside hydrolysis of AMP by acid and by AMP nucleosidase in the presence and absence of allosteric activator (1987), Biochemistry, 26, 921-930.
[DeWolf 1986] DeWolf, W.E.; Emig, F.A.; Schramm, V.L. AMP nucleosidase: Kinetic mechanism and thermodynamics (1986), Biochemistry, 25, 4132-4140.
[Skoog 1986] Skoog, M.T. Mechanism and activation for allosteric adenosine 5¦-monophosphate nucleosidase (1986), J. Biol. Chem., 261, 4451-4459.
[Parkin 1984] Parkin, D.W.; Schramm, V.L. Effects of allosteric activation on the primary and secondary kinetic isotope effects for three AMP nucleosidases (1984), J. Biol. Chem., 259, 9418-9425.
[Marriott 1981] Marriott, I.D.; Dawes, E.A.; Rowley, B.I. Effect of growth rate and nutrient limitation on the adenine nucleotide content, energy charge and enzymes of adenylate metabolism in Azotobacter beijerinckii (1981), J. Gen. Microbiol., 125, 375-382.
[Yoshino 1980] Yoshino, M.; Tsukada, T.; Muratami, K.; Tsushima, K. Adenine nucleotide metabolism in Azotobacter vinelandii. Two metabolic pathways of AMP degradation (1980), Arch. Microbiol., 128, 222-227.
[Parkin 1991] Parkin, D.W.; Mentch, F.; Banks, G.A.; Horenstein, B.A.; Schramm, V.L. Transition-state analysis of a Vmax mutant of AMP nucleosidase by the application of heavy-atom kinetic isotope effects (1991), Biochemistry, 30, 4586-4594.
[Leung 1989] Leung, H.B.; Kvalnes-Krick, K.L.; Meyer, S.L.; deRiel, J.K.; Schramm, V.L. Structure and regulation of the AMP nucleosidase gene (amn) from Escherichia coli (1989), Biochemistry, 28, 8726-8733.
[Leung 1981] Leung, H.B.; Schramm, V.L. A mutant AMP nucleosidase. Purification, properties and in vivo turnover of the protein (1981), J. Biol. Chem., 256, 12823-12829.
[Leung 1980] Leung, H.B.; Schramm, V.L. Adenylate degradation in Escherichia coli. The role of Amp nucleosidase and properties of the purified enzyme (1980), J. Biol. Chem., 255, 10867-10874.
[De Wolf Jr. 1980] De Wolf Jr., W.E.; Markham, G.D.; Schramm, V.L. Evidence for substantial separation of the catalytic and allosteric sites of AMP nucleosidase (1980), J. Biol. Chem., 255, 8210-8215.
[Schramm 1980] Schramm, V.L.; Reed, G.H. Interaction of Mn2+ and MnATP2- with the allosteric sites of AMP nucleosidase (1980), J. Biol. Chem., 255, 5795-5801.
[Murakami 1980] Murakami, K.; Yoshino, M. Ion-dependent activation of AMP nucleosidase from Azotobacter vinelandii (1980), Biochim. Biophys. Acta, 613, 153-159.
[Yoshino 1979a] Yoshino, M.; Murakami, K.; Tsushima, K. Effects of monovalent cations on AMP nucleosidase from Azotobacter vinelandii (1979), Biochim. Biophys. Acta, 570, 118-123.
[Yoshino 1979b] Yoshino, M.; Murakami, K.; Tsushima, K. Polyamines as activators of AMP nucleosidase from Azotobacter vinelandii (1979), Experientia, 35, 587-579.
[Schramm 1971] Schramm, V.L.; Hochstein, L.I. Stabilization of allosteric adenosine monophosphate nucleosidase by inorganic salts, substrate, and essential activator (1971), Biochemistry, 10, 3411-3417.
[DeWolf Jr. 1979a] DeWolf Jr., W.E.; Fullin, F.A.; Schramm, V.L. The catalytic site of AMP nucleosidase (1979), J. Biol. Chem., 254, 10868-10875.
[DeWolf Jr. 1979b] DeWolf Jr., W.E.; Schramm, V.L. Synthesis of a new 8-spin-labeled analog of adenosine 5¦-phosphate and its interaction with AMP nucleosidase (1979), J. Biol. Chem., 254, 6215-6217.
[Schramm 1978a] Schramm, V.L.; Leung, H.B. Adenosine monophosphate nucleosidase from Azotobacter vinelandii and Escherichia coli (1978), Methods Enzymol., 33, 263-271.
[Hurwitz 1957] Hurwitz, J.; Heppel, L.A.; Horecker, B.L. The enzymatic cleavage of adenylic acid to adenine and ribose 5-phosphate (1957), J. Biol. Chem., 226, 525-540.
[Yoshino 1976] Yoshino, M.; Murakami, K.; Tsushima, K. Flavodoxin: An allosteric inhibitor of AMP nucleosidase from Azotobacter vinelandii (1976), J. Biochem., 80, 839-843.
[Yoshino 1970] Yoshino, M. AMP nucleosidase from Azotobacter vinelandii (1970), J. Biochem., 68, 321-329.
[Ogasawara 1970] Ogasawara, N.; Yoshino, M.; Asai, J. AMP nucleosidase from Azotobacter vinelandii (1970), J. Biochem., 68, 331-340.
[Schramm 1978b] Schramm, V.L.; Fullin, F.A. Kinetics of adenosine monophosphate nucleosidase inactivation by phosphate and protection by substrate and allosteric activator (1978), J. Biol. Chem., 253, 2161-2167.
[Schramm 1976] Schramm, V.L. Comparison of initial velocity and binding data for allosteric adenosine monophosphate nucleosidase (1976), J. Biol. Chem., 251, 3417-3424.
[Schramm 1974] Schramm, V.L. Kinetic properties of allosteric adenosine monophosphate nucleosidase from Azotobacter vinelandii (1974), J. Biol. Chem., 249, 1729-1736.
[Yoshino 1973] Yoshino, M.; Takagi, T. Subunit structure of AMP nucleosidase from Azotobacter vinelandii (1973), J. Biochem., 74, 1151-1156.
[Schramm 1972] Schramm, V.L.; Hochstein, L.I. Purification, crystallization, and subunit structure of allosteric adenosine 5¦-monophosphate nucleosidase (1972), Biochemistry, 11, 2777-2783.
[Yoshino 1967] Yoshino, M.; Ogasawara, N.; Suzuki, N.; Kotake, Y. Regulation of AMP nucleosidase in Azotobacter vinelandii (1967), Biochim. Biophys. Acta, 146, 620-622.
[Ehrlich 1994] Ehrlich, J.I.; Schramm, V.L. Electrostatic potential surface analysis of the transition state for AMP nucleosidase and for formycin 5'-phosphate, a transition state inhibitor (1994), Biochemistry, 33, 8890-8896.
[Zhang 2004] Zhang, Y.; Cottet, S.E.; Ealick, S.E. Structure of Escherichia coli AMP nucleosidase reveals similarity to nucleoside phosphorylases (2004), Structure, 12, 1383-1394.
[Morrison 2008] Morrison, B.A.; Shain, D.H. An AMP nucleosidase gene knockout in Escherichia coli elevates intracellular ATP levels and increases cold tolerance (2008), Biol. Lett., 4, 53-56.
[Bujara 2010] Bujara, M.; Schuemperli, M.; Billerbeck, S.; Heinemann, M.; Panke, S. Exploiting cell-free systems: Implementation and debugging of a system of biotransformations (2010), Biotechnol. Bioeng., 106, 376-389.